# Heparosan D-glucuronate
KEGG compound C22551
Also called: Heparosan D-glucuronic acid; Poly[(1->4)-beta-D-glucuronosyl-(1->4)-alpha-D-glucosaminyl]

Reactions
Poly[(1->4)-beta-D-glucuronosyl-(1->4)-N-acetyl-alpha-D-glucosaminyl] + H2O <=> Heparosan D-glucuronate + Acetate (R13046, EC 3.5.1.-)
3'-Phosphoadenylyl sulfate + Heparosan D-glucuronate <=> Adenosine 3',5'-bisphosphate + Heparosan-N-sulfate D-glucuronate (R13047, EC 2.8.2.8)
